WBP4 mutation
KEGG variant 11193v1, Homo sapiens
Type: Loss of function
Gene: WBP4  WW domain binding protein 4

Variations:
* mutations; OmimVar: 604981

Networks:
* Spliceosome (nt06547)

Diseases:
* Neurodevelopmental disorder with hypotonia, feeding difficulties, facial dysmorphism, and brain abnormalities (H02998)

References:
* Engal E et al. Bi-allelic loss-of-function variants in WBP4, encoding a spliceosome protein, result in a variable neurodevelopmental syndrome. Am J Hum Genet 110:2112-2119 (2023) doi:10.1016/j.ajhg.2023.10.013
